chondroitin 4'-sulfate (Homo sapiens): relations recorded in HumanCyc
The pairs below are inferred automatically from reactions and complexes. Any citations are for those, not for the pair itself.

chondroitin 4'-sulfate is used to produce adenosine 3',5'-bismonophosphate(4-).
chondroitin 4'-sulfate reacts with 3'-phosphonato-5'-adenylyl sulfate(4-).